Reaction: 1-(5Z,8Z,11Z,14Z-eicosatetraenoyl)-glycerol (MNXM32719) + Rtotal c (MNXM739608) = Diacylglycerol (homo sapiens) (MNXM738565) + H2O (WATER)
Not balanced or not checked.
Compounds:
- 1-(5Z,8Z,11Z,14Z-eicosatetraenoyl)-glycerol (MNXM32719; chebi:75612), C23H38O4, charge 0, SMILES CCCCC/C=C\C/C=C\C/C=C\C/C=C\CCCC(=O)OCC(O)CO
- Rtotal c (MNXM739608; biggM:Rtotal), CO2*, charge -1, SMILES [*]C(=O)[O-]
- Diacylglycerol (homo sapiens) (MNXM738565; biggM:dag_hs), C47H68O5, charge 0, SMILES CCC=CC/C=C\C/C=C\C/C=C\C/C=C\CC=CCCC(=O)OC[C@H](CO)OC(=O)CC/C=C\C/C=C\C/C=C\C/C=C\C/C=C\C/C=C\CC
- H2O (WATER; mnx:WATER), H2O, charge 0, SMILES [H]O[H]

The same reaction in each source database:
- BiGG: H+ + Rtotal c + 1-Arachidonoyl Glycerol = H2O H2O + Diacylglycerol (homo sapiens)

Names: Lipase, Extracellular, Formation of 1-Linoleoylglycerol

Source identifiers: BiGG LPS7e
MetaNetX MNXR159448
